Category: Midbrain
Organism: Homo sapiens
Source: UniProt tissue, tissue

Members (6):
- APLN, C20orf203, FEV, GNRH2, GPR63, TAAR2